coprostanone
Rattus norvegicus, Comparative Toxicogenomics Database, MeSH C007123

Effects on cell and tissue processes:
- [Plant Extracts affects metabolic process] which results in decreased abundance of coprostanone, in Serum (PMID 34089294)
